RTF1
Organism: Homo sapiens
Identifier: Q92541
Protein name: RNA polymerase-associated protein RTF1 homolog

Regulation collected from pathway and interaction resources:
- ATR (Serine/threonine-protein kinase ATR) acts on RTF1 [SPIKE; PMID 18077418]
- AR (Androgen receptor) regulates transcription of RTF1 [HTRIdb; PMID 20610535]
- Binding partners, no direction known: APP [HINT, InnateDB; PMID 21244100, 21832049]; ARRB1 [HINT, SPIKE; PMID 17353931, 33961781]; CDC73 [HINT, IntAct; PMID 15923622, 16024656, 20178742]; PAF1 [HINT, IntAct; PMID 16024656, 19410543, 20178742, 32541898, 35709268]; SUPT5H [HINT, LMPID; PMID 24101474, 32541898, 35709268]

Intercellular roles and location: intracellular